Reaction: L glycinylglutamate [side 1] + H(+) [side 1] + ADP [side 1] + phosphate [side 1] = L glycinylglutamate [side 2] + ATP [side 1] + H2O [side 1]
Mass and charge balanced. Transport between compartments.
Compounds:
- L glycinylglutamate (MNXM1093068; biggM:glyglu)
- H(+) (MNXM1; mnx:PROTON), H, charge 1, SMILES [H+]
- ADP (MNXM40333; chebi:456216), C10H12N5O10P2, charge -3, SMILES NC1=NC=NC2=C1N=CN2[C@@H]1O[C@H](COP(=O)([O-])OP(=O)([O-])[O-])[C@@H](O)[C@H]1O
- phosphate (MNXM9; chebi:43474), HO4P, charge -2, SMILES [H]OP(=O)([O-])[O-]
- ATP (MNXM3; chebi:30616), C10H12N5O13P3, charge -4, SMILES NC1=NC=NC2=C1N=CN2[C@@H]1O[C@H](COP(=O)([O-])OP(=O)([O-])OP(=O)([O-])[O-])[C@@H](O)[C@H]1O
- H2O (WATER; mnx:WATER), H2O, charge 0, SMILES [H]O[H]

The same reaction in each source database:
- BiGG: ADP C10H12N5O10P2 [cytosol] + H+ [cytosol] + Phosphate [cytosol] + L glycinylglutamate [cytosol] = ATP C10H12N5O13P3 [cytosol] + H2O H2O [cytosol] + L glycinylglutamate [periplasm]

Names: L Glycinylglutamate Gly Glu transport via ABC system periplasm

Source identifiers: BiGG GLYGLUabcpp
MetaNetX MNXR157866
